Organism: Aspergillus flavus (strain ATCC 200026 / FGSC A1120 / IAM 13836 / NRRL 3357 / JCM 12722 / SRRC 167)

Member: Averufin oxidase A, gene avfA, UniProt Q9P8Z9, EC 1.-.-.-
  Function: Involved in the conversion of averufin (AVF) to versiconal hemiacetal acetate (VHA) in the aflatoxin biosynthesis pathway.
  Evidence for the pathway: experimental (PMID:10806361)
Member: Noranthrone monooxygenase, gene hypC, UniProt B8NI03, EC 1.13.12.20
  noranthrone + O2 = norsolorinic acid + H2O [RHEA:35191] PMID:20348292
  Location: Membrane; Multi-pass membrane protein
  Evidence for the pathway: experimental (PMID:20348292)
Member: Norsolorinic acid reductase, gene norA, UniProt Q00049, EC 1.1.1.-
Member: Sterigmatocystin 8-O-methyltransferase, gene omtA, UniProt P55790, EC 2.1.1.110
  sterigmatocystin + S-adenosyl-L-methionine = 8-O-methylsterigmatocystin + S-adenosyl-L-homocysteine + H(+) [RHEA:15561]
  dihydrosterigmatocystin + S-adenosyl-L-methionine = 8-O-methyldihydrosterigmatocystin + S-adenosyl-L-homocysteine + H(+) [RHEA:35767]
Member: Demethylsterigmatocystin 6-O-methyltransferase, gene omtB, UniProt Q9P900, EC 2.1.1.109
  6-demethylsterigmatocystin + S-adenosyl-L-methionine = sterigmatocystin + S-adenosyl-L-homocysteine + H(+) [RHEA:11504]
  Evidence for the pathway: experimental (PMID:10806361)
Member: O-methylsterigmatocystin oxidoreductase, gene ordA, UniProt B8NHY4, EC 1.14.14.117
  8-O-methylsterigmatocystin + 2 reduced [NADPH--hemoprotein reductase] + 2 O2 = aflatoxin B1 + methanol + 2 oxidized [NADPH--hemoprotein reductase] + CO2 + H2O + 2 H(+) [RHEA:35759]
  8-O-methyldihydrosterigmatocystin + 2 reduced [NADPH--hemoprotein reductase] + 2 O2 = aflatoxin B2 + methanol + 2 oxidized [NADPH--hemoprotein reductase] + CO2 + H2O + 2 H(+) [RHEA:35763]
  Cofactors: heme

Pathway: aflatoxin biosynthesis (mycotoxin biosynthesis) in Aspergillus flavus (strain ATCC 200026 / FGSC A1120 / IAM 13836 / NRRL 3357 / JCM 12722 / SRRC 167).
